Candidate Homo sapiens genes, from OCR of the figure and alias matching: TLR4, IL23R, IL12B, STAT3, CCR6, JAK2, IRF5, CARD9, NOD2, IRGM, LRRK2, ATG16L1, TNFSF15, TNFRSF6B, PTPN2, TNFAIP3, NLRP3, IL18RAP, IL10, ARPC2, XBP1, DLG5, ECM1, ITLN1, SLC22A5, DMBT1, PTGER4, TSLP, CD1D

Caption: Inflammatory bowel disease (IBD) as a multifactorial disorder. The development and course of IBD are affected by several factors, including genetic susceptibility of the host, the intestinal microbiota, other environmental factors, and the host immune system. In addition, these factors cross-regulate each other in multiple ways, as shown. IBD-associated genes are summarized by molecular pathways with genes belonging to the same pathway arranged next to each other in one line. Polymorphisms in genes specific for Crohn’s disease (CD) are shown in magenta text, whereas those specific for ulcerative colitis (UC) are shown in dark blue text. Genetic associations shared between both diseases are shown in black text. Abbreviations: HSPs, heat shock proteins; MHC, major histocompatibility complex; NSAIDs, nonsteroidal anti-inflammatory drugs; PRR, pattern-recognition receptor; RA, retinoic acid; ROS, reactive oxygen species; TSLP, thymic stromal lymphopoietin.
Paper: Inflammatory Bowel Disease. Arthur Kaser, et al. Annu Rev Immunol. ;28:573-621. PMC4620040, Figure 1
Pathway figure: Inflammatory bowel disease (IBD) as a multifactorial disorder
